MNXR178620: RXNQT-4371.c

Reaction: a reduced two electron carrier (MNXM36) + plastoquinone-9 (MNXM732531) = plastoquinol A (MNXM680680) + Acceptor (MNXM8975)
Not balanced or not checked.

The same reaction in each source database:
- ModelSEED rxn28961 (RXNQT-4371.c): Acceptor + plastoquinol A = Plastoquinone A + Donor-H2
